MNXR185242: reaction in the MetaNetX namespace

Reaction: 2,2-dihydroxyspirilloxanthin + 2 Oxidized-ferredoxins + H2O = 2-hydroxyspirilloxanthin + 2 H(+) + 2 Reduced-ferredoxins + O2
Mass and charge balanced.
Compounds:
- 2,2-dihydroxyspirilloxanthin (MNXM147703; chebi:91228), C42H60O4, charge 0, SMILES COC(C)(C)C/C=C/C(C)=C/C=C/C(C)=C/C=C/C(C)=C/C=C/C=C(C)/C=C/C=C(C)/C=C/C=C(C)/C=C/C(O)(O)C(C)(C)OC
- Oxidized-ferredoxins (MNXM588581; seedM:cpd27757), Fe2S2*8, charge 6, SMILES [*][*][Fe+3]1([*][*])S[Fe+3]([*][*])([*][*])S1
- H2O (WATER; mnx:WATER), H2O, charge 0, SMILES [H]O[H]
- 2-hydroxyspirilloxanthin (MNXM147729; chebi:91227), C42H60O3, charge 0, SMILES COC(C)(C)C/C=C/C(C)=C/C=C/C(C)=C/C=C/C(C)=C/C=C/C=C(C)/C=C/C=C(C)/C=C/C=C(C)/C=C/C(O)C(C)(C)OC
- H(+) (MNXM1; mnx:PROTON), H, charge 1, SMILES [H+]
- Reduced-ferredoxins (MNXM681091; seedM:cpd28082), Fe2S2*8, charge 5, SMILES [*][*][Fe+2]1([*][*])S[Fe+3]([*][*])([*][*])S1
- O2 (MNXM735438; chebi:15379), O2, charge 0, SMILES O=O

The same reaction in each source database:
- ModelSEED rxn43574: O2 + 2 H+ + 2 Reduced-ferredoxins + 2-hydroxyspirilloxanthin = H2O + 2 Oxidized-ferredoxins + 2,2-dihydroxyspirilloxanthin
